Disease: Leukoencephalopathy, brain calcifications, and cysts
KEGG disease H02473
Also called: Labrune syndrome
Category: Nervous system disease

Leukoencephalopathy, brain calcifications, and cysts (LCC) is a rare disorder that is radiologically characterized by edematous leukoencephalopathy, cerebral calcifications, and formation of parenchymal cysts. It has been shown that mutations in the gene SNORD118, encoding the box C/D snoRNA U8, cause LCC.

Genes
* SNORD118 (small nucleolar RNA, C/D box 118)

Classification
* Human diseases in ICD-11 classification > 08 Diseases of the nervous system > 8E7Y  Other specified diseases of the nervous system

Cross-references
* ICD-11: 8E7Y
* MeSH: C000598644
* OMIM: 614561

References
* Jenkinson EM et al. Mutations in SNORD118 cause the cerebral microangiopathy leukoencephalopathy with calcifications and cysts. Nat Genet 48:1185-92 (2016) doi:10.1038/ng.3661
* Sener U et al. Leukoencephalopathy, cerebral calcifications, and cysts. AJNR Am J Neuroradiol 27:200-3 (2006)
* Ma Y et al. Leukoencephalopathy with calcifications and cysts: A case report. Medicine (Baltimore) 96:e7597 (2017) doi:10.1097/MD.0000000000007597
